# EGFR

Organism: Mus musculus
Source: iPTMnet
Note: the organism is that of the substrates

Substrates (phosphorylation sites) (4):
- Ceacam1 (CEA cell adhesion molecule 1): Y488 (UniProt); PMID 21081647
- Eps15 (EGFR pathway substrate 15): Y850 (UniProt); PMID 10953014
- Pcna (proliferating cell nuclear antigen): Y211 (UniProt); PMID 17115032
- Pip5k1c (phosphatidylinositol-4-phosphate 5-kinase, type 1 gamma): Y634 (UniProt); PMID 17635937
